MNXR202313: reaction in the MetaNetX namespace

Reaction: (12S,13R)-epoxy-(10R)-hydroxy-(8E)-octadecenoate = (8E,10R,12Z)-10-hydroperoxyoctadeca-8,12-dienoate
Mass and charge balanced.
Compounds:
- (12S,13R)-epoxy-(10R)-hydroxy-(8E)-octadecenoate (MNXM1378782; chebi:194375), C18H31O4, charge -1, SMILES CCCCC[C@H]1O[C@H]1C[C@@H](O)/C=C/CCCCCCC(=O)[O-]
- (8E,10R,12Z)-10-hydroperoxyoctadeca-8,12-dienoate (MNXM5379; chebi:63324), C18H31O4, charge -1, SMILES CCCCC/C=C\C[C@H](/C=C/CCCCCCC(=O)[O-])OO

The same reaction in each source database:
- Rhea 75639: (8E,10R,12Z)-10-hydroperoxyoctadeca-8,12-dienoate = (12S,13R)-epoxy-(10R)-hydroxy-(8E)-octadecenoate
